Organism: Escherichia coli K-12

Function
Involved in transporter activity. Uptake of D-glucarate.

Transport
D-Glucaric acid: Periplasmic Space => Cytosol; transporter in Inner Membrane
Galactaric acid: Periplasmic Space => Cytosol; transporter in Inner Membrane

Enzyme or complex: galactarate / glucarate / glycerate transporter GudP (Probable glucarate transporter, gudP, UniProt Q46916)